# TUBGCP4
Organism: Homo sapiens

Complexes listed under this subunit:
1. TUBGCP5, TUBGCP4 [PDB; PDB:6v69]